Relations of Homo sapiens BPGM in KEGG, through Pathway Commons
The pairs below are inferred automatically from reactions and complexes. Any citations are for those, not for the pair itself.

BPGM catalyses a step that follows the step catalysed by PGM2L1 [PMID 21045285]; PHGDH.
BPGM catalyses a step that precedes the step catalysed by PGM2L1; PHGDH [PMID 254224, 10713460, 11751922, 15949708, 17052986, 21045285 and 2 more].